Class: transporter

Members:
1. ABCG1: ABCG1 (ATP binding cassette subfamily G member 1)
2. ABCG2: ABCG2 (ATP binding cassette subfamily G member 2 (JR blood group))
3. ABCG4: ABCG4 (ATP binding cassette subfamily G member 4)
4. ABCG5: ABCG5 (ATP binding cassette subfamily G member 5)
5. ABCG8: ABCG8 (ATP binding cassette subfamily G member 8)

Target family: ABCG subfamily